Organism: Mycosarcoma maydis (Corn smut fungus) (Ustilago maydis)

Member: L-ornithine N(5)-monooxygenase, gene SID1, UniProt P56584, EC 1.14.13.196
  L-ornithine + NADPH + O2 = N(5)-hydroxy-L-ornithine + NADP(+) + H2O [RHEA:41508] PMID:8430103
  L-ornithine + NADH + O2 = N(5)-hydroxy-L-ornithine + NAD(+) + H2O [RHEA:41512] PMID:8430103
  Cofactors: FAD
  Function: Catalyzes the conversion of L-ornithine to N(5)-hydroxyornithine, the first step in the biosynthesis of all hydroxamate-containing siderophores, such as ferrichrome.
  Evidence for the pathway: experimental (PMID:8430103)
Member: Ferrichrome siderophore peptide synthetase, gene SID2, UniProt O43103, EC 6.-.-.-
  Cofactors: pantetheine 4'-phosphate
  Function: Multidomain peptide synthetase involved in ferrichrome biosynthesis.

Pathway: ferrichrome biosynthesis (siderophore biosynthesis) in Mycosarcoma maydis (Corn smut fungus) (Ustilago maydis).
